terpinenol-4
Sitophilus zeamais, Comparative Toxicogenomics Database, MeSH C034019

Terpinenol-4 results in increased expression of mRNA:
- ABCD3, ACPH-1, CTSL, EST2, EST-6, GSTE1, GSTE2, GSTE3, GSTE4, GSTO1, GSTO2, GSTS1, UGT1A8, UGT2B, UGT2B17 (PMID 30033015)

Terpinenol-4 results in decreased expression of mRNA:
- CTSL, EST2, EST-6, ETF1, HMCN1, LIP3, MDM1, MLC-2, NASP, T_5 (PMID 30033015)
